Pathway: pyridoxine 5'-phosphate biosynthesis
Organism: Ralstonia pickettii (strain 12J)

Class: Cofactor biosynthesis

Sub-pathway: pyridoxine 5'-phosphate from D-erythrose 4-phosphate
Step 3 of 5: Phosphoserine aminotransferase, gene serC (Rpic_0773), UniProt B2U882, EC 2.6.1.52
  O-phospho-L-serine + 2-oxoglutarate = 3-phosphooxypyruvate + L-glutamate [RHEA:14329]
  4-(phosphooxy)-L-threonine + 2-oxoglutarate = (R)-3-hydroxy-2-oxo-4-phosphooxybutanoate + L-glutamate [RHEA:16573]
  Cofactors: pyridoxal 5'-phosphate
  Location: Cytoplasm
  Evidence for the pathway: by sequence model
Step 5 of 5: Pyridoxine 5'-phosphate synthase, gene pdxJ (Rpic_0931), UniProt B2U984, EC 2.6.99.2
  3-amino-2-oxopropyl phosphate + 1-deoxy-D-xylulose 5-phosphate = pyridoxine 5'-phosphate + phosphate + 2 H2O + H(+) [RHEA:15265]
  Location: Cytoplasm
  Evidence for the pathway: by sequence model
